Efficacy of coenzyme Q10  treatment in alleviating the symptoms of primary coenzyme Q10  deficiency: A systematic review
The efficacy of coenzyme Q10  treatment in alleviating the symptoms of primary coenzyme Q10  deficiency: A systematic review. Ying Wang, et al. J Cell Mol Med. 2022 Sep;26(17):4635-4644. PMC9443948, F1

CoQ10 in the mitochondria, pathology of CoQ10 deficiency and oral supplementation. (A) The final steps of CoQ10 biosynthesis are carried out in the inner mitochondrial membrane. The CoQ10biosynthetic pathway includes both enzymes (in blue) and structural or regulatory components (in purple). Only the numbers in their names are shown for COQ proteins (COQ2‐7, COQ8A, COQ8B and COQ9). They are known to form a large complex, the CoQ biosynthetic complex or CoQ‐synthome. COQ10A and COQ10B whose functions are uncertain and not known to be part of the complex are not shown. The most essential function of CoQ10 is to transport electrons in the mitochondrial respiratory chain. Although CoQ10 is found in the mitochondrial membrane, in the figure this is not shown for clarity. (B) Primary CoQ10 deficiency predominantly manifests as mitochondrial disorder, with organs with high energy needs being most often affected. (C) Intestinal absorption of CoQ10 is thought to occur through the formation of mixed micelles with other dietary lipids. Once inside the enterocytes, CoQ10 is incorporated into chylomicrons (CM), which are transported via the lymphatics to the blood circulation. Because of its extreme hydrophobicity and its relatively large size, the absorption of orally administered CoQ10 has been reported to be poor
